Caption: Mechanisms of NADPH oxidase inhibition by bacterial pathogens in PMNs. Several bacterial pathogens employ mechanisms to interfere with the activation and/or localization of the NADPH complex of PMNs. These include strategies to prevent oxidative burst in the phagosomal compartment. Three pathogens, F. tularensis, A. phagocytophilum, and H. pylori, exclude one or both components of the cytb558 complex from the phagosomal membrane. Three pathogens, F. tularensis H. pylori, and C. burnetti, exclude or prevent p67phox/p40phox/p47phox from binding to the phagosomal membrane. A number of extracellular pathogens also employ mechanisms to inhibit oxidative burst. P. aeruginosa inhibits the oxidative burst of PMNs through the activities of two T3SS effectors, ExoS and ExoT. Both effectors inhibit activation of PI3K signaling pathways upstream of p67phox/p40phox/p47phox activation. The pathogenic Yersinia sp. inhibit respiratory burst in PMNs, though their activities have been largely modeled in other phagocytic cell types. Y. pseudotuberuclosis translocates the effector protein YopE through a T3SS to block activation of Rac in HL-60 cells. Y. pseudotuberculosis also translocates another T3SS effector protein, YopH, which interferes with oxidative burst in macrophages. The effects of YopH on oxidative burst have not been examined in PMNs; it dismantles the SLP-76/SKAP2 signal transduction pathway in these cells, suggesting that interference of this pathway in PMNs could prevent oxidative burst. Three pathogens, B. anthracis, B. pertussis, and Group A Streptococcus (GAS), also secrete toxins into PMNs that interfere with signaling pathways required for oxidative burst. Finally, strains of N. gonorrhoeae lacking opacity-associated proteins do not activate oxidative burst in PMNs, though the mechanism by which this occurs remains unclear. It is hypothesized that the failure of opacity-negative strains to engage CEACAM receptors could result in a failure to stimulate kinase signaling upstream of p47phox activation. Alternatively, it is possible that opacity-negative strains may actively block trafficking of NADPH oxidase components to membrane sites. Additionally, three other pathogens, L. monocytogenes, S. typhimurium, and V. parahaemolyticus, are capable of inhibiting the oxidative burst in cultured cells; however, their effects on neutrophils have not been examined in detail.
Paper: Neutrophils to the ROScue: Mechanisms of NADPH Oxidase Activation and Bacterial Resistance. Giang T. Nguyen, et al. Front Cell Infect Microbiol. 2017;7:373. PMC5574878, Figure 7
Pathway figure: NADPH oxidase inhibition by bacterial pathogens in PMNs
